Ortholog: toxin protein Tse5
KEGG ortholog K28298
Symbol: tse5

Functional classification:
KEGG Orthology (KO) > Not Included in Pathway or Brite > Unclassified: signaling and cellular processes > Signaling proteins

Genes in model organisms:
Pseudomonas aeruginosa PAO1: PA2684

Cross-references:
COG: COG3209

References:
Whitney JC et al. Genetically distinct pathways guide effector export through the type VI secretion system. Mol Microbiol 92:529-42 (2014) PMID:24589350
